Compound: (R,S)-Norcoclaurine
KEGG compound C06346
Also called: Norcoclaurine; 6,7-Dihydroxy-1-[(4-hydroxyphenyl)methyl]-1,2,3,4-tetrahydroisoquinoline; Higenamine

## Properties
Formula: C16H17NO3
Exact mass: 271.1208
Mol weight: 271.31

## Reactions
S-Adenosyl-L-methionine + (R,S)-Norcoclaurine <=> S-Adenosyl-L-homocysteine + (R,S)-Coclaurine (R05162, EC 2.1.1.128)

## Cross-references
CAS: 5843-65-2
PubChem: 8582
KNApSAcK: C00049556
NIKKAJI: J447.388D
